methanogenesis from methylthiopropanoate

Source: MetaCyc pathway diagram

Identifier: PWY-5260

Processes:
1. coenzyme M + a [methyl-Co(III) methanethiol-specific corrinoid protein] <=> a [Co(I) methanethiol-specific corrinoid protein] + H+ + methyl-CoM
   catalysed by: MtpA; MtsA (needs or is activated by Zn2+)
2. a [methyl-Co(III) methanethiol-specific corrinoid protein] + 3-sulfanylpropanoate <=> H+ + a [Co(I) methanethiol-specific corrinoid protein] + 3-(methylsulfanyl)propanoate
   catalysed by: MtsA; MtpA
